MNXR163716: flavanone,[reduced NADPH---hemoprotein reductase]:oxygen oxidoreductase (2-hydroxylating)

Reaction: [Reduced NADPH---hemoprotein reductase] (MNXM728239) + (2S)-flavanone (MNXM730001) + O2 (MNXM735438) = [Oxidized NADPH---hemoprotein reductase] (MNXM729103) + 2-Hydroxyflavanone (MNXM814723) + H2O (WATER)
Not balanced or not checked.
Compounds:
- [Reduced NADPH---hemoprotein reductase] (MNXM728239; keggC:C03024)
- (2S)-flavanone (MNXM730001; chebi:15606), C15H12O2, charge 0, SMILES O=C1C[C@@H](C2=CC=CC=C2)OC2=C1C=CC=C2
- O2 (MNXM735438; chebi:15379), O2, charge 0, SMILES O=O
- [Oxidized NADPH---hemoprotein reductase] (MNXM729103; keggC:C03161)
- 2-Hydroxyflavanone (MNXM814723; keggC:C22005), C15H12O3, charge 0, SMILES O=C1CC(O)(C2=CC=CC=C2)OC2=CC=CC=C12
- H2O (WATER; mnx:WATER), H2O, charge 0, SMILES [H]O[H]
EC numbers: 1.14.14.162 (flavanone 2-hydroxylase)

The same reaction in each source database:
- KEGG R12218 (flavanone,[reduced NADPH---hemoprotein reductase]:oxygen oxidoreductase (2-hydroxylating)): Flavanone + [Reduced NADPH---hemoprotein reductase] + Oxygen <=> 2-Hydroxyflavanone + [Oxidized NADPH---hemoprotein reductase] + H2O
